SHC3-GAB1 complex
Homo sapiens, CORUM

RAI protein forms complexes with two variants of RET oncoprotein: MEN2A and PTC.

Functions: cell surface receptor signaling pathway
Purification: coimmunoprecipitation
Reference: PMID 15940252

Subunits (2):
- SHC3 (SHC adaptor protein 3): SHC-transforming protein 3
- GAB1 (GRB2 associated binding protein 1): GRB2-associated-binding protein 1
